Pathway figure: MSCs rescue impaired wound healing in a murine LAD1 model by adaptive responses to low TGF‐B1 levels
Paper: MSCs rescue impaired wound healing in a murine LAD1 model by adaptive responses to low TGF‐β1 levels. Dongsheng Jiang, et al. EMBO Rep. 2020 Apr 3;21(4):e49115. PMC7132342, F8
Automatic matches of the figure's words to Homo sapiens gene names (unchecked): TGFB1, TGFA, TGFBR1, TGFBR2, TGFBR3, SMAD1, SMAD2, SMAD5, SMAD6, SMAD9, SMAD3, SMAD4, SMAD7

Caption: In the environment with low concentrations of TGF‐β1, activation of TGF‐β receptor induces miR‐21, which blocks the translation of Smad7, thus relieves the suppression of TGF‐β1 expression by Smad7, and promotes TGF‐β1 release from MSCs.Overactivation of TGF‐β receptor in MSCs by high environmental TGF‐β1 down‐regulates miR‐21 and thus no longer inhibits Smad7 translation and leads to close the TGF‐β1 signal circuit. Such adaptive response is disturbed by deliberately changing the expression of components in the signaling pathway, such as (1) silencing TGF‐β1 expression in MSCs by TGF‐β1 siRNA, (2) blocking TGF‐β receptor activity by chemical inhibitor SB431542, (3) silencing Smad7 expression by Smad7 siRNA, (4) overexpression of miR‐21 by miR‐21 mimic, and (5) knockdown miR‐21 by miR‐21 inhibitor.
